MNXR181392: alcohol dehydrogenase [NAD(P)+]

Reaction: NADH (MNXM10) + decanal (MNXM7260) = (S)-alpha-terpineol (MNXM734480) + NAD(+) (MNXM8)
Not balanced or not checked.
Compounds:
- NADH (MNXM10; chebi:57945), C21H27N7O14P2, charge -2, SMILES NC(=O)C1=CN([C@@H]2O[C@H](COP(=O)([O-])OP(=O)([O-])OC[C@H]3O[C@@H](N4C=NC5=C4N=CN=C5N)[C@H](O)[C@@H]3O)[C@@H](O)[C@H]2O)C=CC1
- decanal (MNXM7260; chebi:31457), C10H20O, charge 0, SMILES CCCCCCCCCC=O
- (S)-alpha-terpineol (MNXM734480; chebi:128), C10H18O, charge 0, SMILES CC1=CC[C@@H](C(C)(C)O)CC1
- NAD(+) (MNXM8; chebi:57540), C21H26N7O14P2, charge -1, SMILES NC(=O)C1=CC=C[N+]([C@@H]2O[C@H](COP(=O)([O-])OP(=O)([O-])OC[C@H]3O[C@@H](N4C=NC5=C4N=CN=C5N)[C@H](O)[C@@H]3O)[C@@H](O)[C@H]2O)=C1
EC numbers: 1.1.1.71 (alcohol dehydrogenase [NAD(P)(+)])

The same reaction in each source database:
- ModelSEED rxn36058 (alcohol dehydrogenase [NAD(P)+]; ALCOHOL-DEHYDROGENASE-NADP+-RXN.c.metaexp.CPD-4887_CPD-8490_NAD_NADH; alcohol dehydrogenase [NAD(P)]; alcohol:NAD(P)+ oxidoreductase; aldehyde reductase (NADPH/NADH); retinal reductase): NAD + 3 H+ + (L)-alpha-Terpineol = NADH + Decanal
